Air Pollutants (part 26 of 72)
Homo sapiens, Comparative Toxicogenomics Database, MeSH D000393

- [Air Pollutants results in increased abundance of Particulate Matter] which results in decreased expression of HACD3 mRNA (PMID 37586242)
- [Air Pollutants results in increased abundance of Particulate Matter] which results in decreased expression of HACD4 mRNA (PMID 38156290)
- [Air Pollutants results in increased abundance of Particulate Matter] which results in decreased expression of HACE1 mRNA (PMID 37586242)
- [Air Pollutants results in increased abundance of Particulate Matter] which results in increased expression of HACL1 mRNA (PMID 38156290)
- [Air Pollutants results in increased abundance of [Acrolein co-treated with methacrylaldehyde co-treated with alpha-pinene co-treated with Ozone]] which results in increased oxidation of HACL2 mRNA (PMID 32699268)
- [Air Pollutants results in increased abundance of Particulate Matter] which results in decreased expression of HADH mRNA (PMID 37586242)
- [Air Pollutants results in increased abundance of [Acrolein co-treated with methacrylaldehyde co-treated with alpha-pinene co-treated with Ozone]] which results in increased oxidation of HADHA mRNA (PMID 32699268)
- [Air Pollutants results in increased abundance of Ozone] which affects the expression of HADHA mRNA (PMID 35430440)
- [Air Pollutants results in increased abundance of Particulate Matter] which results in decreased expression of HADHB mRNA (PMID 37586242)
- [Smoke results in increased abundance of Air Pollutants] which results in increased expression of HAGH mRNA (PMID 38245732)
- [Air Pollutants results in increased abundance of Particulate Matter analog] which results in decreased expression of HAGHL mRNA (PMID 38156290)
- [Smoke results in increased abundance of Air Pollutants] which results in increased expression of HAGHL mRNA (PMID 38245732)
- [Air Pollutants results in increased abundance of Particulate Matter] which results in increased expression of HAMP mRNA (PMID 37586242)
- [Air Pollutants results in increased abundance of Particulate Matter] which results in decreased expression of HAPLN3 mRNA (PMID 38156290)
- [Air Pollutants results in increased abundance of [Acrolein co-treated with methacrylaldehyde co-treated with alpha-pinene co-treated with Ozone]] which results in decreased expression of HAPSTR1 mRNA (PMID 32699268)
- [Air Pollutants results in increased abundance of [Acrolein co-treated with methacrylaldehyde co-treated with alpha-pinene co-treated with Ozone]] which results in decreased expression of HARS1 mRNA (PMID 32699268)
- [Air Pollutants results in increased abundance of Particulate Matter] which results in decreased expression of HARS1 mRNA (PMID 37586242)
- [Air Pollutants results in increased abundance of [Acrolein co-treated with methacrylaldehyde co-treated with alpha-pinene co-treated with Ozone]] which results in increased oxidation of HARS2 mRNA (PMID 32699268)
- [Air Pollutants results in increased abundance of Particulate Matter] which results in decreased expression of HARS2 mRNA (PMID 37586242)
- [Air Pollutants results in increased abundance of Particulate Matter] which results in decreased expression of HAS2 mRNA (PMID 37586242)
- [Air Pollutants results in increased abundance of Particulate Matter] which results in decreased expression of HAS3 mRNA (PMID 38156290)
- [Air Pollutants results in increased abundance of Particulate Matter] which results in decreased expression of HAT1 mRNA (PMID 37586242)
- [Air Pollutants results in increased abundance of [Acrolein co-treated with methacrylaldehyde co-treated with alpha-pinene co-treated with Ozone]] which results in increased oxidation of HAUS1 mRNA (PMID 32699268)
- [Air Pollutants results in increased abundance of Particulate Matter] which results in decreased expression of HAUS1 mRNA (PMID 37586242)
- [Air Pollutants results in increased abundance of [Acrolein co-treated with methacrylaldehyde co-treated with alpha-pinene co-treated with Ozone]] which results in decreased expression of HAUS2 mRNA (PMID 32699268)
- [Air Pollutants results in increased abundance of Particulate Matter] which results in decreased expression of HAUS6 mRNA (PMID 37586242)
- [Air Pollutants results in increased abundance of Ozone] which affects the expression of HAVCR1 mRNA (PMID 35430440)
- [Air Pollutants results in increased abundance of Particulate Matter] which results in increased expression of HAVCR1 protein (PMID 37263574)
- [Vitamin B 6 co-treated with Vitamin B 12 co-treated with Folic Acid] inhibits the reaction [[Air Pollutants results in increased abundance of Particulate Matter] which results in increased expression of HAVCR1 protein] (PMID 37263574)
- [Air Pollutants results in increased abundance of Nitrogen Dioxide] which affects the methylation of HAVCR2 gene (PMID 38723642)
- [Air Pollutants results in increased abundance of Particulate Matter] which affects the methylation of HAVCR2 gene (PMID 38723642)
- [Air Pollutants results in increased abundance of Ozone] which affects the expression of HBB mRNA (PMID 35430440)
- [Smoke results in increased abundance of Air Pollutants] which results in increased expression of HBB mRNA (PMID 38245732)
- [Air Pollutants results in increased abundance of Ozone] which affects the expression of HBD mRNA (PMID 35430440)
- [Air Pollutants results in increased abundance of [Acrolein co-treated with methacrylaldehyde co-treated with alpha-pinene co-treated with Ozone]] which results in decreased expression of HBEGF mRNA (PMID 32699268)
- [Air Pollutants results in increased abundance of Particulate Matter analog] which results in increased expression of HBEGF mRNA (PMID 38156290)
- [Air Pollutants results in increased abundance of Particulate Matter] which results in increased expression of HBEGF mRNA (PMID 38156290)
- [Smoke results in increased abundance of Air Pollutants] which results in decreased expression of HBEGF mRNA (PMID 38245732)
- [Air Pollutants results in increased abundance of Particulate Matter] which results in increased expression of HBG2 mRNA (PMID 38200189)
- [Air Pollutants results in increased abundance of Particulate Matter] which results in increased expression of HBQ1 mRNA (PMID 37586242)
- [Air Pollutants results in increased abundance of [Acrolein co-treated with methacrylaldehyde co-treated with alpha-pinene co-treated with Ozone]] which results in increased oxidation of HBS1L mRNA (PMID 32699268)
- [Air Pollutants results in increased abundance of Particulate Matter] which results in decreased expression of HCAR2 mRNA (PMID 38156290, 38200189)
- [Air Pollutants results in increased abundance of Particulate Matter] which results in decreased expression of HCAR3 mRNA (PMID 38156290)
- [Air Pollutants results in increased abundance of Particulate Matter] which results in decreased expression of HCCS mRNA (PMID 37586242)
- [Air Pollutants results in increased abundance of Particulate Matter] which results in decreased expression of HCFC1-AS1 mRNA (PMID 38200189)
- [Air Pollutants results in increased abundance of Particulate Matter analog] which results in decreased expression of HCFC1R1 mRNA (PMID 38156290)
- [Air Pollutants results in increased abundance of Particulate Matter] which results in decreased expression of HCFC1R1 mRNA (PMID 38156290)
- [Air Pollutants results in increased abundance of Particulate Matter] which results in decreased expression of HCFC2 mRNA (PMID 37586242)
- [Air Pollutants results in increased abundance of Particulate Matter] which results in decreased expression of HCG11 mRNA (PMID 37586242)
- [Smoke results in increased abundance of Air Pollutants] which results in increased expression of HCG14 mRNA (PMID 38245732)
- [Air Pollutants results in increased abundance of Particulate Matter] which results in decreased expression of HCG27 mRNA (PMID 38156290)
- [Air Pollutants results in increased abundance of Ozone] which affects the expression of HCLS1 mRNA (PMID 35430440)
- [Air Pollutants results in increased abundance of Particulate Matter] which results in increased expression of HCN2 mRNA (PMID 37586242)
- [Smoke results in increased abundance of Air Pollutants] which results in decreased expression of HCP5 mRNA (PMID 38245732)
- [Air Pollutants results in increased abundance of Particulate Matter] which results in decreased expression of HCRT mRNA (PMID 38200189)
- [Air Pollutants results in increased abundance of Particulate Matter] which results in decreased expression of HDAC1 mRNA (PMID 37586242)
- [Air Pollutants results in increased abundance of Ozone] which affects the expression of HDAC10 mRNA (PMID 35430440)
- [Air Pollutants results in increased abundance of Particulate Matter] which results in decreased expression of HDAC2 mRNA (PMID 37586242)
- [Air Pollutants results in increased abundance of Ozone] which affects the expression of HDAC3 mRNA (PMID 35430440)
- [Air Pollutants results in increased abundance of Particulate Matter] which results in decreased expression of HDAC3 mRNA (PMID 37586242)
- [Air Pollutants results in increased abundance of Ozone] which affects the expression of HDAC4 mRNA (PMID 35430440)
- [Air Pollutants results in increased abundance of [Acrolein co-treated with methacrylaldehyde co-treated with alpha-pinene co-treated with Ozone]] which results in decreased expression of HDAC5 mRNA (PMID 32699268)
- [Air Pollutants results in increased abundance of Ozone] which affects the expression of HDAC5 mRNA (PMID 35430440)
- [Air Pollutants results in increased abundance of Particulate Matter] which results in decreased expression of HDAC5 mRNA (PMID 38156290)
- [Air Pollutants results in increased abundance of [Acrolein co-treated with methacrylaldehyde co-treated with alpha-pinene co-treated with Ozone]] which results in increased expression of and results in increased oxidation of HDAC6 mRNA (PMID 32699268)
- [Air Pollutants results in increased abundance of [Acrolein co-treated with methacrylaldehyde co-treated with alpha-pinene co-treated with Ozone]] which results in increased oxidation of HDAC7 mRNA (PMID 32699268)
- [Air Pollutants results in increased abundance of Ozone] which affects the expression of HDAC7 mRNA (PMID 35430440)
- [Air Pollutants results in increased abundance of Particulate Matter] which results in increased expression of HDAC7 mRNA (PMID 37586242)
- [Air Pollutants results in increased abundance of Particulate Matter analog] which results in increased expression of HDAC9 mRNA (PMID 38156290)
- [Air Pollutants results in increased abundance of Particulate Matter] which results in increased expression of HDAC9 mRNA (PMID 38156290)
- [Air Pollutants results in increased abundance of [Acrolein co-treated with methacrylaldehyde co-treated with alpha-pinene co-treated with Ozone]] which results in increased expression of HDDC2 mRNA (PMID 32699268)
- [Air Pollutants results in increased abundance of Particulate Matter] which results in decreased expression of HDDC2 mRNA (PMID 37586242)
- [Air Pollutants results in increased abundance of Particulate Matter] which results in increased expression of HDDC2 mRNA (PMID 38156290)
- [Air Pollutants results in increased abundance of [Acrolein co-treated with methacrylaldehyde co-treated with alpha-pinene co-treated with Ozone]] which results in increased expression of HDDC3 mRNA (PMID 32699268)
- [[Coal results in increased abundance of Smoke] which results in increased abundance of Air Pollutants] which results in increased expression of HDDC3 mRNA (PMID 26468118)
- [Air Pollutants results in increased abundance of Particulate Matter] which results in decreased expression of HDGF mRNA (PMID 38156290)
- [Air Pollutants results in increased abundance of Particulate Matter] which results in decreased expression of HDGFL1 mRNA (PMID 37586242, 38200189)
- [Air Pollutants results in increased abundance of Particulate Matter] which results in decreased expression of HDGFL3 mRNA (PMID 37586242)
- [Air Pollutants results in increased abundance of Particulate Matter] which results in decreased expression of HDHD2 mRNA (PMID 37586242)
- [Air Pollutants results in increased abundance of Particulate Matter] which results in decreased expression of HDHD5 mRNA (PMID 37586242)
- [Air Pollutants results in increased abundance of Particulate Matter] which results in decreased expression of HDX mRNA (PMID 37586242)
- [Air Pollutants results in increased abundance of Ozone] which affects the expression of HEATR1 mRNA (PMID 35430440)
- [Smoke results in increased abundance of Air Pollutants] which results in decreased expression of HEATR3 mRNA (PMID 38245732)
- [Air Pollutants results in increased abundance of [Acrolein co-treated with methacrylaldehyde co-treated with alpha-pinene co-treated with Ozone]] which results in increased oxidation of HEATR5A mRNA (PMID 32699268)
- [Air Pollutants results in increased abundance of Particulate Matter] which results in decreased expression of HEATR5A mRNA (PMID 37586242)
- [Air Pollutants results in increased abundance of Particulate Matter] which results in decreased expression of HEBP1 mRNA (PMID 37586242)
- [Air Pollutants results in increased abundance of Ozone] which affects the expression of HECA mRNA (PMID 35430440)
- [Air Pollutants results in increased abundance of [Acrolein co-treated with methacrylaldehyde co-treated with alpha-pinene co-treated with Ozone]] which results in increased oxidation of HECTD2 mRNA (PMID 32699268)
- [Air Pollutants results in increased abundance of Particulate Matter] which results in increased expression of HECTD3 mRNA (PMID 37586242)
- [Air Pollutants results in increased abundance of Particulate Matter analog] which results in decreased expression of HEG1 mRNA (PMID 38156290)
- [Air Pollutants results in increased abundance of Particulate Matter] which results in decreased expression of HEG1 mRNA (PMID 37586242, 38156290)
- [Air Pollutants results in increased abundance of [Acrolein co-treated with methacrylaldehyde co-treated with alpha-pinene co-treated with Ozone]] which results in increased oxidation of HELLS mRNA (PMID 32699268)
- [Air Pollutants results in increased abundance of [Acrolein co-treated with methacrylaldehyde co-treated with alpha-pinene co-treated with Ozone]] which results in decreased expression of HELZ mRNA (PMID 32699268)
- [Air Pollutants results in increased abundance of Particulate Matter] which results in increased expression of HEMGN mRNA (PMID 38200189)
- [Air Pollutants results in increased abundance of Particulate Matter analog] which results in increased expression of HEMK2 mRNA (PMID 38156290)
- [Air Pollutants results in increased abundance of Particulate Matter] which results in increased expression of HEMK2 mRNA (PMID 38156290)
- [Air Pollutants results in increased abundance of Particulate Matter] which results in decreased expression of HENMT1 mRNA (PMID 37586242)
- [Air Pollutants results in increased abundance of [Acrolein co-treated with methacrylaldehyde co-treated with alpha-pinene co-treated with Ozone]] which results in decreased expression of HERC2 mRNA (PMID 32699268)
- [Air Pollutants results in increased abundance of Ozone] which affects the expression of HERC3 mRNA (PMID 35430440)
- [Air Pollutants results in increased abundance of Particulate Matter] which results in decreased expression of HERC5 mRNA (PMID 37586242)
- [[Coal results in increased abundance of Smoke] which results in increased abundance of Air Pollutants] which results in decreased expression of HERC6 mRNA (PMID 26468118)
- [Smoke results in increased abundance of Air Pollutants] which results in decreased expression of HERC6 mRNA (PMID 38245732)
- [Air Pollutants results in increased abundance of Particulate Matter] which results in decreased expression of HERPUD2 mRNA (PMID 37586242)
- [Air Pollutants results in increased abundance of Particulate Matter analog] which results in increased expression of HES2 mRNA (PMID 38156290)
- [Air Pollutants results in increased abundance of Particulate Matter] which results in increased expression of HES2 mRNA (PMID 38156290)
- [Smoke results in increased abundance of Air Pollutants] which results in increased expression of HES6 mRNA (PMID 38245732)
- [Air Pollutants results in increased abundance of [Acrolein co-treated with methacrylaldehyde co-treated with alpha-pinene co-treated with Ozone]] which results in decreased expression of HEXB mRNA (PMID 32699268)
- [Air Pollutants results in increased abundance of Ozone] which affects the expression of HEXIM1 mRNA (PMID 35430440)
- [Air Pollutants results in increased abundance of Particulate Matter] which results in decreased expression of HEXIM1 mRNA (PMID 38156290)
- [Air Pollutants results in increased abundance of Particulate Matter] which results in decreased expression of HEXIM2 mRNA (PMID 38156290)
- [Air Pollutants results in increased abundance of Particulate Matter] which results in decreased expression of HFE mRNA (PMID 38156290)
- HFE gene polymorphism affects the susceptibility to Air Pollutants (PMID 20194081)
- [Air Pollutants results in increased abundance of Particulate Matter] which results in increased expression of HGFAC mRNA (PMID 37586242)
- [Air Pollutants results in increased abundance of [Acrolein co-treated with methacrylaldehyde co-treated with alpha-pinene co-treated with Ozone]] which results in increased oxidation of HGS mRNA (PMID 32699268)
- [Air Pollutants results in increased abundance of Ozone] which affects the expression of HGS mRNA (PMID 35430440)
- [Air Pollutants results in increased abundance of Particulate Matter] which results in decreased expression of HHEX mRNA (PMID 37586242)
- [Air Pollutants results in increased abundance of Particulate Matter] which results in decreased expression of HHIP mRNA (PMID 38156290)
- [Smoke results in increased abundance of Air Pollutants] which results in increased expression of HHLA2 mRNA (PMID 38245732)
- [Air Pollutants results in increased abundance of [Acrolein co-treated with methacrylaldehyde co-treated with alpha-pinene co-treated with Ozone]] which results in increased oxidation of HIBADH mRNA (PMID 32699268)
- [Air Pollutants results in increased abundance of Nitrogen Dioxide] which results in decreased methylation of HIBADH gene (PMID 27448387)
- [[Coal results in increased abundance of Smoke] which results in increased abundance of Air Pollutants] which results in decreased expression of HIBADH mRNA (PMID 26468118)
- [Air Pollutants results in increased abundance of Particulate Matter] which results in decreased expression of HIBCH mRNA (PMID 37586242)
- [Air Pollutants results in increased abundance of Particulate Matter] which results in increased expression of HIC1 mRNA (PMID 37586242)
- [Air Pollutants results in increased abundance of [Acrolein co-treated with methacrylaldehyde co-treated with alpha-pinene co-treated with Ozone]] which results in increased expression of HIC2 mRNA (PMID 32699268)
- [Air Pollutants results in increased abundance of Particulate Matter] which results in increased expression of HID1 mRNA (PMID 37586242, 38156290)
- [Air Pollutants results in increased abundance of [Acrolein co-treated with methacrylaldehyde co-treated with alpha-pinene co-treated with Ozone]] which affects the expression of and affects the oxidation of HIF1A mRNA (PMID 32699268)
- [Air Pollutants results in increased abundance of [Benzo(a)pyrene co-treated with ceric oxide]] which results in decreased expression of HIF1A protein (PMID 36982514)
- [Air Pollutants results in increased abundance of Benzo(a)pyrene] which results in decreased expression of HIF1A protein (PMID 36982514)
- [Air Pollutants results in increased abundance of ceric oxide] which results in decreased expression of HIF1A protein (PMID 36982514)
- [Air Pollutants results in increased abundance of Particulate Matter] which results in decreased expression of HIF1A mRNA (PMID 37586242)
- [Smoke results in increased abundance of Air Pollutants] which results in decreased expression of HIF1A mRNA (PMID 38245732)
- [Air Pollutants results in increased abundance of Particulate Matter analog] which results in decreased expression of HIF3A mRNA (PMID 38156290)
- [Air Pollutants results in increased abundance of Particulate Matter] which results in decreased expression of HIF3A mRNA (PMID 38156290)
- [Air Pollutants results in increased abundance of Ozone] which affects the expression of HIGD1A mRNA (PMID 35430440)
- [Air Pollutants results in increased abundance of Particulate Matter] which results in decreased expression of HIGD1A mRNA (PMID 37586242)
- [Air Pollutants results in increased abundance of [Acrolein co-treated with methacrylaldehyde co-treated with alpha-pinene co-treated with Ozone]] which results in increased oxidation of HIKESHI mRNA (PMID 32699268)
- [Air Pollutants results in increased abundance of Particulate Matter] which results in decreased expression of HIKESHI mRNA (PMID 37586242)
- [Air Pollutants results in increased abundance of Particulate Matter] which results in decreased expression of HINT1 mRNA (PMID 37586242)
- [Air Pollutants results in increased abundance of Ozone] which affects the expression of HINT2 mRNA (PMID 35430440)
- [Air Pollutants results in increased abundance of Particulate Matter] which results in increased expression of HINT3 mRNA (PMID 38156290)
- [Air Pollutants results in increased abundance of [Acrolein co-treated with methacrylaldehyde co-treated with alpha-pinene co-treated with Ozone]] which results in increased oxidation of HIP1R mRNA (PMID 32699268)
- [Air Pollutants results in increased abundance of [Acrolein co-treated with methacrylaldehyde co-treated with alpha-pinene co-treated with Ozone]] which results in decreased expression of HIPK2 mRNA (PMID 32699268)
- [Air Pollutants results in increased abundance of Ozone] which affects the expression of HIST2H3A mRNA (PMID 35430440)
- [Air Pollutants results in increased abundance of Ozone] which affects the expression of HIST2H3C mRNA (PMID 35430440)
- [Air Pollutants results in increased abundance of Ozone] which affects the expression of HIST2H4A mRNA (PMID 35430440)
- [Air Pollutants results in increased abundance of [Acrolein co-treated with methacrylaldehyde co-treated with alpha-pinene co-treated with Ozone]] which results in increased expression of HIVEP3 mRNA (PMID 32699268)
- [Air Pollutants results in increased abundance of Particulate Matter] which results in decreased expression of HIVEP3 mRNA (PMID 38156290)
- [Air Pollutants results in increased abundance of Particulate Matter] which results in decreased expression of HJURP mRNA (PMID 37586242)
- [Air Pollutants results in increased abundance of Particulate Matter analog] which results in increased expression of HK2-DT mRNA (PMID 38156290)
- [Air Pollutants results in increased abundance of Particulate Matter] which results in increased expression of HK2-DT mRNA (PMID 38156290)
- [Air Pollutants results in increased abundance of Ozone] which affects the expression of HK3 mRNA (PMID 35430440)
- [Smoke results in increased abundance of Air Pollutants] which results in decreased expression of HLA-A mRNA (PMID 38245732)
- [Smoke results in increased abundance of Air Pollutants] which results in decreased expression of HLA-B mRNA (PMID 38245732)
- [Air Pollutants results in increased abundance of [Acrolein co-treated with methacrylaldehyde co-treated with alpha-pinene co-treated with Ozone]] which results in increased oxidation of HLA-C mRNA (PMID 32699268)
- [Smoke results in increased abundance of Air Pollutants] which results in decreased expression of HLA-C mRNA (PMID 38245732)
- [Air Pollutants results in increased abundance of Ozone] which affects the expression of HLA-DPA1 mRNA (PMID 35430440)
- [Air Pollutants results in increased abundance of Ozone] which results in increased expression of HLA-DPA1 mRNA (PMID 22196529)
- [Air Pollutants results in increased abundance of [Particulate Matter co-treated with Nitrogen Dioxide]] which results in increased expression of HLA-DPB1 mRNA (PMID 35091019)
- [Smoke results in increased abundance of Air Pollutants] which results in decreased expression of HLA-F mRNA (PMID 38245732)
- [Air Pollutants results in increased abundance of Particulate Matter] which results in decreased expression of HLTF mRNA (PMID 37586242)
- [Air Pollutants results in increased abundance of Ozone] which affects the expression of HM13 mRNA (PMID 35430440)
- [Smoke results in increased abundance of Air Pollutants] which results in increased expression of HM13 mRNA (PMID 38245732)
- [Air Pollutants results in increased abundance of [Acrolein co-treated with methacrylaldehyde co-treated with alpha-pinene co-treated with Ozone]] which results in decreased expression of HMBS mRNA (PMID 32699268)
- [Air Pollutants results in increased abundance of Particulate Matter] which results in decreased expression of HMBS mRNA (PMID 37586242)
- [Air Pollutants results in increased abundance of Particulate Matter] which results in decreased expression of HMCN1 mRNA (PMID 37586242)
- [Air Pollutants results in increased abundance of Ozone] which affects the expression of HMG20A mRNA (PMID 35430440)
- [Air Pollutants results in increased abundance of Particulate Matter] which results in decreased expression of HMG20A mRNA (PMID 37586242)
- [[Vehicle Emissions results in increased abundance of Air Pollutants] which results in increased abundance of Particulate Matter] which results in increased expression of HMG20A mRNA (PMID 29980036)
- [Air Pollutants results in increased abundance of Particulate Matter] which results in decreased expression of HMG20B mRNA (PMID 38156290)
- [Air Pollutants results in increased abundance of [Acrolein co-treated with methacrylaldehyde co-treated with alpha-pinene co-treated with Ozone]] which results in increased expression of HMGA1 mRNA (PMID 32699268)
- [Air Pollutants results in increased abundance of Particulate Matter] which results in increased expression of HMGA1 mRNA (PMID 37586242, 38156290)
- [Air Pollutants results in increased abundance of Particulate Matter analog] which results in increased expression of HMGA2 mRNA (PMID 38156290)
- [Air Pollutants results in increased abundance of Particulate Matter] which results in increased expression of HMGA2 mRNA (PMID 38156290)
- [Smoke results in increased abundance of Air Pollutants] which results in decreased expression of HMGA2 mRNA (PMID 38245732)
- [Air Pollutants results in increased abundance of Particulate Matter] which results in decreased expression of HMGB1 mRNA (PMID 37586242)
- [Air Pollutants results in increased abundance of Particulate Matter analog] which results in increased expression of HMGB1P31 mRNA (PMID 38156290)
- [Air Pollutants results in increased abundance of Particulate Matter] which results in increased expression of HMGB1P31 mRNA (PMID 38156290)
- [Air Pollutants results in increased abundance of [Acrolein co-treated with methacrylaldehyde co-treated with alpha-pinene co-treated with Ozone]] which results in increased expression of HMGB3 mRNA (PMID 32699268)
- [Air Pollutants results in increased abundance of Particulate Matter] which results in decreased expression of HMGB3 mRNA (PMID 38156290)
- [Smoke results in increased abundance of Air Pollutants] which results in increased expression of HMGB3 mRNA (PMID 38245732)
- [Air Pollutants results in increased abundance of Particulate Matter] which results in decreased expression of HMGCR mRNA (PMID 37586242)
- [Air Pollutants results in increased abundance of [Acrolein co-treated with methacrylaldehyde co-treated with alpha-pinene co-treated with Ozone]] which results in increased oxidation of HMGN1 mRNA (PMID 32699268)
- [Air Pollutants results in increased abundance of Particulate Matter] which results in decreased expression of HMGN1 mRNA (PMID 37586242)
- [Air Pollutants results in increased abundance of Particulate Matter] which results in decreased expression of HMGN2 mRNA (PMID 37586242)
- [Air Pollutants results in increased abundance of Ozone] which affects the expression of HMGN3 mRNA (PMID 35430440)
- [Air Pollutants results in increased abundance of Particulate Matter analog] which results in decreased expression of HMGN3 mRNA (PMID 38156290)
- [Air Pollutants results in increased abundance of Particulate Matter] which results in decreased expression of HMGN3 mRNA (PMID 37586242, 38156290)
- [Air Pollutants results in increased abundance of Particulate Matter] which results in decreased expression of HMGN4 mRNA (PMID 37586242)
- [Air Pollutants results in increased abundance of Particulate Matter] which results in decreased expression of HMGN5 mRNA (PMID 37586242, 38156290)
- [Smoke results in increased abundance of Air Pollutants] which results in increased expression of HMGN5 mRNA (PMID 38245732)
- [Air Pollutants results in increased abundance of [Acrolein co-treated with methacrylaldehyde co-treated with alpha-pinene co-treated with Ozone]] which results in decreased expression of HMGXB4 mRNA (PMID 32699268)
- [Air Pollutants results in increased abundance of Particulate Matter] which results in decreased expression of HMGXB4 mRNA (PMID 37586242)
- [Air Pollutants results in increased abundance of [Acrolein co-treated with methacrylaldehyde co-treated with alpha-pinene co-treated with Ozone]] which results in decreased expression of HMMR mRNA (PMID 32699268)
- [Air Pollutants results in increased abundance of Particulate Matter] which results in decreased expression of HMMR mRNA (PMID 37586242, 38156290)
- [Air Pollutants results in increased abundance of Particulate Matter analog] which results in increased expression of HMOX1 mRNA (PMID 38156290)
- [Air Pollutants results in increased abundance of Particulate Matter] which affects the expression of HMOX1 mRNA (PMID 29843032)
- [Air Pollutants results in increased abundance of Particulate Matter] which results in decreased expression of HMOX1 mRNA (PMID 37586242)
